EC 1.11.1.13: manganese peroxidase (BRENDA) (part 10 of 10)
Reaction: 2 Mn(II) + 2 H+ + H2O2 = 2 Mn(III) + 2 H2O

Protein in Irpex lacteus CCTCC AF2014020: S4W784 [Li 2019]
Natural substrates and products in Irpex lacteus CCTCC AF2014020: 2 Mn(II) + 2 H+ + H2O2 -> 2 Mn(III) + 2 H2O [Li 2019]
Substrates and products in Irpex lacteus CCTCC AF2014020: 1,4-benzenediol + 2 H+ + H2O2 -> ? + 2 H2O [Li 2019]; 2,2'-azino-bis(3-ethylbenzothiazoline-6-sulfonic acid) + 2 H+ + H2O2 -> oxidized 2,2'-azino-bis(3-ethylbenzothiazoline-6-sulfonic acid) + 2 H2O (ABTS) [Li 2019]; 2,6-dimethoxyphenol + 2 H+ + H2O2 -> oxidized 2,6-dimethoxyphenol + 2 H2O [Li 2019]; the oxidation of guaiacol mainly belongs to a series of polymeric reactions of radicals initiated by isozyme Il-MnP1,whether they are in the presence and absence of Mn2+ at either pH 4.0 or pH 7.4. Both wild-type Il-MnP1 and the variants exhibit negligible activity on veratryl alcohol oxidation in the absence of Mn2+ [Li 2019]

Protein in Agrocybe praecox TM 70.84: 2 isoenzymes [Steffen 2002]
Natural substrates and products in Agrocybe praecox TM 70.84: Mn2+ + H+ + H2O2 -> Mn3+ + H2O (important component of lignin degradation system) [Steffen 2002]
Substrates and products in Agrocybe praecox TM 70.84: 2,2'-azino-bis(3-ethylbenzthiazole-6-sulfonic acid) + H2O2 + H+ <=> ? [Steffen 2002]; Mn2+ + H+ + H2O2 -> Mn3+ + H2O [Steffen 2002]; in absence of Mn2+ the enzyme oxidizes 2,2-azino-di-3-ethylbenzothiazoline-6-sulfonate [Steffen 2002]

Protein in Agaricus sp. / Agrocybe sp. 1 / Agrocybe sp. 2 / Clitocybe sp. / Coprinopsis atramentaria / Cortinarius sp. 1 / Cyclocybe aegerita / Inocybe lacera / Inocybe longicystis / Lactarius deliciosus / Lepiota naucina / Lepiota sp. 1 / Lepiota sp. 2 / Leptonia lazunila / Parasola plicatilis / Rhizopogon luteolus / Russula rosacea / Russula sp. / Volvariella sp.: studied in [Erden 2009]
Substrates and products in Agaricus sp. / Agrocybe sp. 1 / Agrocybe sp. 2 / Clitocybe sp. / Coprinopsis atramentaria / Cortinarius sp. 1 / Cyclocybe aegerita / Inocybe lacera / Inocybe longicystis / Lactarius deliciosus / Lepiota naucina / Lepiota sp. 1 / Lepiota sp. 2 / Leptonia lazunila / Parasola plicatilis / Rhizopogon luteolus / Russula rosacea / Russula sp. / Volvariella sp.: 2,6-dimethoxyphenol + H2O2 -> ? [Erden 2009]
Metals and ions in Agaricus sp. / Agrocybe sp. 1 / Agrocybe sp. 2 / Clitocybe sp. / Coprinopsis atramentaria / Cortinarius sp. 1 / Cyclocybe aegerita / Inocybe lacera / Inocybe longicystis / Lactarius deliciosus / Lepiota naucina / Lepiota sp. 1 / Lepiota sp. 2 / Leptonia lazunila / Parasola plicatilis / Rhizopogon luteolus / Russula rosacea / Russula sp. / Volvariella sp.: Mn2+ [Erden 2009]
Source tissue in Agaricus sp. / Agrocybe sp. 1 / Agrocybe sp. 2 / Clitocybe sp. / Coprinopsis atramentaria / Cortinarius sp. 1 / Cyclocybe aegerita / Inocybe lacera / Inocybe longicystis / Lactarius deliciosus / Lepiota naucina / Lepiota sp. 1 / Lepiota sp. 2 / Leptonia lazunila / Parasola plicatilis / Rhizopogon luteolus / Russula rosacea / Russula sp. / Volvariella sp.: fruit body [Erden 2009]
Names used in Agaricus sp. / Agrocybe sp. 1 / Agrocybe sp. 2 / Clitocybe sp. / Coprinopsis atramentaria / Cortinarius sp. 1 / Cyclocybe aegerita / Inocybe lacera / Inocybe longicystis / Lactarius deliciosus / Lepiota naucina / Lepiota sp. 1 / Lepiota sp. 2 / Leptonia lazunila / Parasola plicatilis / Rhizopogon luteolus / Russula rosacea / Russula sp. / Volvariella sp.: manganese peroxidase [Erden 2009]

Protein in Inocutis jamaicensis: studied in [Lupo 2009]
Function in Inocutis jamaicensis: physiological function (lignin-degrading enzyme) [Lupo 2009]
Expression in Inocutis jamaicensis: down-regulated (the presence of laccase activity in the medium with sawdust probably depresses the expression of MnP) [Lupo 2009]; up-regulated (MnP is produced in media with sawdust) [Lupo 2009]
Names used in Inocutis jamaicensis: MnP [Lupo 2009]

Protein in Bjerkandera adusta 90-41: white rot fungus [Dzedzyulya 2000]
Substrates and products in Bjerkandera adusta 90-41: Mn2+ + H+ + H2O2 -> Mn3+ + H2O [Dzedzyulya 2000]; no activity with veratryl alcohol [Dzedzyulya 2000]; in absence of Mn2+ enzyme oxidizes 2,2-azino-di-3-ethylbenzothiazoline-6-sulfonate, o-phenylenediamine and phenol red, the former two are stimulated, the latter is inhibited by Mn2+, guaiacol and pyrocatechol are oxidized only in presence of Mn2+ [Dzedzyulya 2000]

Protein in Phanerodontia chrysosporium MnP2: MNP1 (Q02567) (MnP2) [Miyazaki 2001]
Substrates and products in Phanerodontia chrysosporium MnP2: Mn2+ + H+ + H2O2 -> Mn3+ + H2O [Miyazaki 2001]; structural properties [Miyazaki 2001]; enzyme oxidizes 2,2-azino-di-3-ethylbenzothiazoline-6-sulfonate [Miyazaki 2001]

Protein in Phanerodontia chrysosporium ME446: studied in [Matsubara 1996]
Natural substrates and products in Phanerodontia chrysosporium ME446: Mn2+ + H+ + H2O2 -> Mn3+ + H2O (important component of lignin degradation system) [Matsubara 1996]
Substrates and products in Phanerodontia chrysosporium ME446: Mn2+ + H+ + H2O2 -> Mn3+ + H2O (product: Mn3+ oxidizes 2,6-dimethoxyphenol) [Matsubara 1996]; structural properties [Matsubara 1996]

Protein in Lentinus sajor-caju: white rot fungus, strain MUCL 29757 [Martinez 1996]; studied in [Hofrichter 2002]
Substrates and products in Lentinus sajor-caju: Mn2+ + H+ + H2O2 -> Mn3+ + H2O [Martinez 1996, Hofrichter 2002]
Activators (+) in Lentinus sajor-caju: strong increase of MnP levels by growth in presence of peptone, compared with glucose-ammonium tartrate medium [Martinez 1996]

Protein in Pleurotus pulmonarius: white rot fungus, strain CBS 507.85 [Martinez 1996]; studied in [Palma 2000, Hofrichter 2002]
Substrates and products in Pleurotus pulmonarius: Mn2+ + H+ + H2O2 -> Mn3+ + H2O [Martinez 1996, Palma 2000, Hofrichter 2002]
Activators (+) in Pleurotus pulmonarius: strong increase of MnP levels by growth in presence of peptone, compared with glucose-ammonium tartrate medium [Martinez 1996]

Protein in Coriolopsis trogii: studied in [Hofrichter 2002, Songulashvili 2007]
Substrates and products in Coriolopsis trogii: Mn2+ + H+ + H2O2 -> Mn3+ + H2O [Hofrichter 2002]; phenol red + H2O2 -> ? [Songulashvili 2007]
Molecular weight in Coriolopsis trogii: 38000-45000 Da [Hofrichter 2002]

Protein in Stropharia rugosoannulata: studied in [Hofrichter 2002]
Substrates and products in Stropharia rugosoannulata: Mn2+ + H+ + H2O2 -> Mn3+ + H2O [Hofrichter 2002]; MnP oxidizes nitroaromatic compounds [Hofrichter 2002]
Molecular weight in Stropharia rugosoannulata: 41000-43000 Da [Hofrichter 2002]

Protein in Rigidoporus microporus: studied in [Sarkar 1997, Ruttimann-Johnson 1994, Hofrichter 2002]
Substrates and products in Rigidoporus microporus: Mn2+ + H+ + H2O2 -> Mn3+ + H2O [Sarkar 1997, Ruttimann-Johnson 1994, Hofrichter 2002]
Molecular weight in Rigidoporus microporus: 42000 Da [Hofrichter 2002]

Protein in Clitocybula dusenii b11: agaric white rot basidomycete [Nuske 2002]
Natural substrates and products in Clitocybula dusenii b11: Mn2+ + H+ + H2O2 -> Mn3+ + H2O (important component of lignin degradation system) [Nuske 2002]
Substrates and products in Clitocybula dusenii b11: Mn2+ + H+ + H2O2 -> Mn3+ + H2O [Nuske 2002]

Protein in Stropharia coronilla TM 47-1: 3 isoenzymes: Mn2+-inducible MnP1 and MnP3, partly constitutive MnP2 [Steffen 2002]
Natural substrates and products in Stropharia coronilla TM 47-1: Mn2+ + H+ + H2O2 -> Mn3+ + H2O (important component of lignin degradation system) [Steffen 2002]
Substrates and products in Stropharia coronilla TM 47-1: Mn2+ + H+ + H2O2 -> Mn3+ + H2O [Steffen 2002]

Protein in Flavodon flavus: syn. Irpex [Hofrichter 2002]
Substrates and products in Flavodon flavus: Mn2+ + H+ + H2O2 -> Mn3+ + H2O [Hofrichter 2002]
Molecular weight in Flavodon flavus: 43000-99000 Da [Hofrichter 2002]

Protein in Gymnopus dryophilus: studied in [Hofrichter 2002]
Substrates and products in Gymnopus dryophilus: Mn2+ + H+ + H2O2 -> Mn3+ + H2O [Hofrichter 2002]
Molecular weight in Gymnopus dryophilus: 43000 Da [Hofrichter 2002]

Protein in Panaeolus sphinctrinus: studied in [Hofrichter 2002]
Substrates and products in Panaeolus sphinctrinus: Mn2+ + H+ + H2O2 -> Mn3+ + H2O [Hofrichter 2002]
Molecular weight in Panaeolus sphinctrinus: 42000 Da [Hofrichter 2002]

Protein in Phanerochaete laevis: studied in [Hofrichter 2002]
Substrates and products in Phanerochaete laevis: Mn2+ + H+ + H2O2 -> Mn3+ + H2O [Hofrichter 2002]; MnP oxidizes polycyclic aromatic hydrocarbons [Hofrichter 2002]

Protein in Trametes gibbosa: studied in [Hofrichter 2002]
Substrates and products in Trametes gibbosa: Mn2+ + H+ + H2O2 -> Mn3+ + H2O [Hofrichter 2002]
Molecular weight in Trametes gibbosa: 40000-43000 Da [Hofrichter 2002]

Protein in Lentinula edodes SR-1: mnp2 (B5U990) [Sakamoto 2009]
Natural substrates and products in Lentinula edodes SR-1: Mn2+ + H+ + H2O2 -> Mn3+ + H2O [Sakamoto 2009]
Substrates and products in Lentinula edodes SR-1: Mn2+ + guaiacol + H2O2 -> ? (activity assay) [Sakamoto 2009]

Protein in Abortiporus biennis ECN 100601: studied in [Erden 2009]
Substrates and products in Abortiporus biennis ECN 100601: 2,6-dimethoxyphenol + H2O2 -> ? [Erden 2009]; guaiacol + ? -> ? [Erden 2009]

Protein in Cortinarius sp. 2 ECN 100602 / Ganoderma carnosum ECN 100603 / Lepista nuda ECN 100605 / Lyophyllum subglobisporium ECN 100606 / Pleurotus ostreatus ECN 100607 / Ramaria stricta ECN 100608 / Trametes versicolor ECN 100609: studied in [Erden 2009]
Substrates and products in Cortinarius sp. 2 ECN 100602 / Ganoderma carnosum ECN 100603 / Lepista nuda ECN 100605 / Lyophyllum subglobisporium ECN 100606 / Pleurotus ostreatus ECN 100607 / Ramaria stricta ECN 100608 / Trametes versicolor ECN 100609: 2,6-dimethoxyphenol + H2O2 -> ? [Erden 2009]; guaiacol + H2O2 -> ? [Erden 2009]

Protein in Schizophyllum commune IBL-06: studied in [Asgher 2013, Chowdhary 2019]
Natural substrates and products in Schizophyllum commune IBL-06: 2 Mn(II) + 2 H+ + H2O2 -> 2 Mn(III) + 2 H2O [Chowdhary 2019]
Substrates and products in Schizophyllum commune IBL-06: 2 Mn2+ + 2 H+ + H2O2 -> 2 Mn3+ + 2 H2O [Asgher 2013]

Protein in Bacillus velezensis Al-Dhabi 140: isolated from municipal sludge, Saudi Arabia [Al-Dhabi 2021]
Natural substrates and products in Bacillus velezensis Al-Dhabi 140: 2 Mn(II) + 2 H+ + H2O2 -> 2 Mn(III) + 2 H2O [Al-Dhabi 2021]
Substrates and products in Bacillus velezensis Al-Dhabi 140: 2,6-dimethoxyphenol + 2 H+ + H2O2 -> oxidized 2,6-dimethoxyphenol + 2 H2O [Al-Dhabi 2021]

Protein in Phanerodontia chrysosporium BKMF-1767 / Phanerodontia chrysosporium CCTCC AF96007: studied in [Ding 2021]
Natural substrates and products in Phanerodontia chrysosporium BKMF-1767 / Phanerodontia chrysosporium CCTCC AF96007: 2 Mn(II) + 2 H+ + H2O2 -> 2 Mn(III) + 2 H2O [Ding 2021]
Substrates and products in Phanerodontia chrysosporium BKMF-1767 / Phanerodontia chrysosporium CCTCC AF96007: manganese peroxidase (MnP) is applied to induce the in vitro oxidation of the broad-spectrum antibiotic sulfamethoxazole (SMX). 87.04% of the SMX is transformed following first-order kinetics (kobs = 0.438/h) within 6 h when 40 U/l of MnP is added. The reaction kinetics are investigated under different conditions, including pH, MnP activity, and H2O2 concentration. The active species Mn3+ is responsible for the oxidation of SMX, and the Mn3+ production rate is monitored to reveal the interaction among MnP, Mn3+, and SMX, computational analysis, overview. Possible oxidation pathways of SMX are proposed based on single-electron transfer mechanism, which primarily included the S-N bond cleavage, the C-S bond cleavage, and one electron loss without bond breakage. It is then transformed to hydrolysis, N-H oxidation, self-coupling, and carboxylic acid coupling products. SMX stepwise undergoes an N-H oxidation and eventually converts into nitroso benzene and a nitro benzene compound. In addition, the sulfamethoxazole cation radical can also turn into self-coupling products, such as SMX-dimer [Ding 2021]

Protein in Ganoderma lucidum IBL-05: studied in [Chowdhary 2019]
Natural substrates and products in Ganoderma lucidum IBL-05: 2 Mn(II) + 2 H+ + H2O2 -> 2 Mn(III) + 2 H2O [Chowdhary 2019]
Substrates and products in Ganoderma lucidum IBL-05: gallic acid + H2O2 -> ? [Chowdhary 2019]

Protein in Irpex lacteus CD2: A0A1S6KK55 [Chowdhary 2019]
Natural substrates and products in Irpex lacteus CD2: 2 Mn(II) + 2 H+ + H2O2 -> 2 Mn(III) + 2 H2O [Chowdhary 2019]
Substrates and products in Irpex lacteus CD2: veratryl alcohol + H2O2 -> ? + 2 H2O [Chowdhary 2019]

Substrates and products in Phlebia radiata 79 / ATCC 64658: poor substrates: benzoate, benzaldehyde or benzyl alcohol [Karhunen 1990]; enzyme oxidizes 2,2-azino-di-3-ethylbenzothiazoline-6-sulfonate [Karhunen 1990]

Protein in Ganoderma colossus: studied in [Ruttimann-Johnson 1994]
Substrates and products in Ganoderma colossus: Mn2+ + H+ + H2O2 -> Mn3+ + H2O [Ruttimann-Johnson 1994]

Protein in Agrocybe dura / Armillaria mellea / Armillaria ostoyae / Auricularia sp. / Auricularia sp. M37 / Coriolus pruinosum / Cyathus stercoreus / Gymnopus quercophilus / Heterobasidion annosum / Hypholoma fasciculare / Kuehneromyces mutabilis / Merulius sp. / Merulius sp. M15 / Perenniporia tephropora / Phaeolus schweinitzii / Phallus impudicus / Phellinus trivialis / Physisporinus vitreus / Psilocybe cubensis / Stropharia aeruginosa / Trametes polyzona: studied in [Hofrichter 2002]
Substrates and products in Agrocybe dura / Armillaria mellea / Armillaria ostoyae / Auricularia sp. / Auricularia sp. M37 / Coriolus pruinosum / Cyathus stercoreus / Gymnopus quercophilus / Heterobasidion annosum / Hypholoma fasciculare / Kuehneromyces mutabilis / Merulius sp. / Merulius sp. M15 / Perenniporia tephropora / Phaeolus schweinitzii / Phallus impudicus / Phellinus trivialis / Physisporinus vitreus / Psilocybe cubensis / Stropharia aeruginosa / Trametes polyzona: Mn2+ + H+ + H2O2 -> Mn3+ + H2O [Hofrichter 2002]

Protein in Phlebia tremellosa: syn. Merulius [Hofrichter 2002]
Substrates and products in Phlebia tremellosa: Mn2+ + H+ + H2O2 -> Mn3+ + H2O [Hofrichter 2002]

Protein in Coriolopsis trogii 146 / Ganoderma adspersum / Ganoderma adspersum 845 / Ganoderma lucidum 447 / Omphalotus olearius / Omphalotus olearius 174 / Phellinus robustus / Phellinus robustus 250 / Phlebia radiata 511 / Trametes maxima 681 / Trametes zonata / Trametes zonata 540: studied in [Songulashvili 2007]
Substrates and products in Coriolopsis trogii 146 / Ganoderma adspersum / Ganoderma adspersum 845 / Ganoderma lucidum 447 / Omphalotus olearius / Omphalotus olearius 174 / Phellinus robustus / Phellinus robustus 250 / Phlebia radiata 511 / Trametes maxima 681 / Trametes zonata / Trametes zonata 540: phenol red + H2O2 -> ? [Songulashvili 2007]

Protein in Lactarius deliciosus ECN 100604: studied in [Erden 2009]
Substrates and products in Lactarius deliciosus ECN 100604: 2,6-dimethoxyphenol + H2O2 -> ? [Erden 2009]

Protein in Phanerochaete sordida YK-624: studied in [Wang 2011]
Substrates and products in Phanerochaete sordida YK-624: 2 Mn2+ + H2O2 + aflatoxin B1 -> 2 Mn3+ + aflatoxin B1-8,9-dihydrodiol (maximum elimination of 86.0% of aflatoxin B1 is observed after 48 h in a reaction mixture containing 5 nkat of enzyme, and the addition of Tween 80 enhances elimination. The treatment of aflatoxin B1 by 20 nkat MnP reduces the mutagenic activity by 69.2%. Analysis suggests that aflatoxin B1 is first oxidized to aflatoxin B1-8,9-epoxide and then hydrolyzed to aflatoxin B1-8,9-dihydrodiol) [Wang 2011]

Protein in Irpex lacteus CCBAS238: studied in [Chowdhary 2019]
Natural substrates and products in Irpex lacteus CCBAS238: 2 Mn(II) + 2 H+ + H2O2 -> 2 Mn(III) + 2 H2O [Chowdhary 2019]

Protein in Phanerodontia chrysosporium MZKI B-223: MZKI B-223 [Podgornik 2004]

Protein in Hypholoma frowardii b19: mnp2 (B2BF37) (precursor. Molecular characterization of the basidiomycete isolate Nematoloma frowardii b19 and its manganese peroxidase places the fungus in the corticioid genus Phlebia) [Hilden 2008]

Protein in Trametes ochracea 1215 / Trichaptum biforme 117: studied in [Kenkebashvili 2009]

Protein in Inocutis jamaicensis MVHC11379: studied in [Lupo 2009]

References:
[Karhunen 1990] Karhunen, E.; Kantelinen, A.; Niku-Paavola, M.L. Mn-dependent peroxidase from the lignin-degrading white rot fungus Phlebia radiata (1990), Arch. Biochem. Biophys., 279, 25-31.
[Dzedzyulya 2000] Dzedzyulya, E.I.; Becker, E.G. Mn-peroxidase from Bjerkandera adusta 90-41. Purification and substrate specificity (2000), Biochemistry, 65, 707-712.
[Miyazaki 2001] Miyazaki, C.; Takahashi, H. Engineering of the H2O2-binding pocket region of a recombinant manganese peroxidase to be resistant to H2O2 (2001), FEBS Lett., 509, 111-114.
[Sarkar 1997] Sarkar, S.; Martinez, A.T.; Martinez, M.J. Biochemical and molecular characterization of a manganese peroxidase isoenzyme from Pleurotus ostreatus (1997), Biochim. Biophys. Acta, 1339, 23-30.
[Ruttimann-Johnson 1994] Ruttimann-Johnson, C.; Cullen, D.; Lamar, R.T. Manganese peroxidases of the white rot fungus Phanerochaete sordida (1994), Appl. Environ. Microbiol., 60, 599-605.
[Matsubara 1996] Matsubara, M.; Suzuki, J.; Deguchi, T.; Miura, M.; Kitaoka, Y. Characterization of manganese peroxidases from the hyperlignolytic fungus IZU-154 (1996), Appl. Environ. Microbiol., 62, 4066-4072.
[Martinez 1996] Martinez, M.J.; Ruiz-Duenas, F.J.; Guillen, F.; Martinez, A.T. Purification and catalytic properties of two manganese peroxidase isoenzymes from Pleurotus eryngii (1996), Eur. J. Biochem., 237, 424-432.
[Nuske 2002] Nuske, J.; Scheibner, K.; Dornberger, U.; Ullrich, R.; Hofrichter, M. Large scale production of manganese-peroxidase using agaric white-rot fungi (2002), Enzyme Microb. Technol., 30, 556-561.
[Steffen 2002] Steffen, K.T.; Hofrichter, M.; Hatakka, A. Purification and characterization of a manganese peroxidases from the litter-decomposing basidiomycetes Agrocybe praecox and Stropharia coronilla (2002), Enzyme Microb. Technol., 30, 550-555.
[Palma 2000] Palma, C.; Martinez, A.T.; Lema, J.M.; Martinez, M.J. Different fungal manganese-oxidizing peroxidases: A comparison between Bjerkandera sp. and Phanerochaete chrysosporium (2000), J. Biotechnol., 77, 235-245.
[Hofrichter 2002] Hofrichter, M. Review: Lignin conversion by manganese peroxidase (MnP) (2002), Enzyme Microb. Technol., 30, 454-466.
[Podgornik 2004] Podgornik, H.; Podgornik, A. Separation of manganese peroxidase isoenzymes on strong anion-exchange monolithic column using pH-salt gradient (2004), J. Chromatogr. B, 799, 343-347.
[Songulashvili 2007] Songulashvili, G.; Elisashvili, V.; Wasser, S.P.; Nevo, E.; Hadar, Y. Basidiomycetes laccase and manganese peroxidase activity in submerged fermentation of food industry wastes (2007), Enzyme Microb. Technol., 41, 57-61.
[Hilden 2008] Hilden, K.S.; Bortfeldt, R.; Hofrichter, M.; Hatakka, A.; Lundell, T.K. Molecular characterization of the basidiomycete isolate Nematoloma frowardii b19 and its manganese peroxidase places the fungus in the corticioid genus Phlebia (2008), Microbiology, 154, 2371-2379.
[Kenkebashvili 2009] Kenkebashvili, N.; Elisashvili, V.; Hadar, Y. Effect of nutrient medium composition on laccase and manganese peroxidase activity in medicinal mushrooms (2009), Int. J. Med. Mushr., 11, 191-198.
[Sakamoto 2009] Sakamoto, Y.; Nakade, K.; Nagai, M.; Uchimiya, H.; Sato, T. Cloning of Lentinula edodes lemnp2, a manganese peroxidase that is secreted abundantly in sawdust medium (2009), Mycoscience, 50, 116-122.
[Erden 2009] Erden, E.; Cigdem Ucar, M.; Gezer, T.; Pazarlioglu, N. Screening for ligninolytic enzymes from autochthonous fungi and applications for decolorization of Remazole Marine Blue (2009), Braz. J. Microbiol., 40, 346-353.
[Lupo 2009] Lupo, S.; Perez, A.; Martinez, S.; Simeto, S.; Rivas, F.; Bettucci, L. In vitro characterization of Inocutis jamaicensis and experimental inoculation of Eucalyptus globulus standing trees (2009), Forest Pathol., 39, 293-303.
[Wang 2011] Wang, J.; Ogata, M.; Hirai, H.; Kawagishi, H. Detoxification of aflatoxin B1 by manganese peroxidase from the white-rot fungus Phanerochaete sordida YK-624 (2011), FEMS Microbiol. Lett., 314, 164-169.
[Asgher 2013] Asgher, M.; Irshad, M.; Iqbal, H. Purification and characterization of novel manganese peroxidase from Schizophyllum commune IBL-06 (2013), Int. J. Agric. Biol., 15, 749-754.
[Al-Dhabi 2021] Al-Dhabi, N.A.; Esmail, G.A.; Valan Arasu, M. Effective degradation of tetracycline by manganese peroxidase producing Bacillus velezensis strain Al-Dhabi 140 from Saudi Arabia using fibrous-bed reactor (2021), Chemosphere, 268, 128726 .
[Li 2019] Li, L.; Liu, B.; Yang, J.; Zhang, Q.; He, C.; Jia, R. Catalytic properties of a short manganese peroxidase from Irpex lacteus F17 and the role of Glu166 in the Mn2+-independent activity (2019), Int. J. Biol. Macromol., 136, 859-869 .
[Ding 2021] Ding, Y.; Cui, K.; Guo, Z.; Cui, M.; Chen, Y. Manganese peroxidase mediated oxidation of sulfamethoxazole integrating the computational analysis to reveal the reaction kinetics, mechanistic insights, and oxidation pathway (2021), J. Hazard. Mater., 415, 125719 .
[Chowdhary 2019] Chowdhary, P.; Shukla, G.; Raj, G.; Ferreira, L.; Bharagava, R. Microbial manganese peroxidase a ligninolytic enzyme and its ample opportunities in research (2019), SN Appl. Sci., 1, 45 .